Organism: Homo sapiens

Complexes listed under this subunit:
1. [this subunit] x2 [PDB; PDB:4erc]

Subunit: DUSP23